Inosine triphosphate pyrophosphatase (ITPA, UniProt Q9BY32)

Organism: Homo sapiens
Cofactors: 2 Magnesium
EC: 3.6.1.19
Copies in the complex: 2

Function
Pyrophosphatase that hydrolyzes the non-canonical purine nucleotides inosine triphosphate (ITP), deoxyinosine triphosphate (dITP) as well as 2'-deoxy-N-6-hydroxylaminopurine triposphate (dHAPTP) and xanthosine 5'-triphosphate (XTP) to their respective monophosphate derivatives. The enzyme does not distinguish between the deoxy- and ribose forms. Probably excludes non-canonical purines from RNA and DNA precursor pools, thus preventing their incorporation into RNA and DNA and avoiding chromosomal lesions.

Reactions catalysed
Guanosine triphosphate + Water => Guanosine monophosphate + Pyrophosphate
Inosine triphosphate + Water => Inosinic acid + Pyrophosphate
Uridine triphosphate + Water => Uridine 5'-monophosphate + Pyrophosphate